C8x-C8y:*-C1b:C8y+N4y-C8y+N4y
KEGG reaction class RC03226 (atom-type changes at the reaction centre, the different atoms and the matched atoms)

Substrate-product pairs:
7-[(3S)-3-Amino-3-carboxypropyl]-4-demethylwyosine in tRNA(Phe) / 4-Demethylwyosine in tRNA(Phe)

Reactions:
S-Adenosyl-L-methionine + 4-Demethylwyosine in tRNA(Phe) <=> 5'-Methylthioadenosine + 7-[(3S)-3-Amino-3-carboxypropyl]-4-demethylwyosine in tRNA(Phe) (R10611)
